Reaction: (4R)-limonene (MNXM1372147) + H(+) (MNXM1) + O2 (MNXM735438) + NADPH (MNXM738702) = NADP(+) (MNXM5) + (4R)-limonene 1alpha,2alpha-epoxide (MNXM9426) + H2O (WATER)
Mass and charge balanced.

The same reaction in each source database:
- ModelSEED: NADPH + O2 + H+ + (+)-Limonene = H2O + NADP + (+)-(1S,4R)-limonene-1,2- epoxide

Names: limonene,NAD(P)H:oxygen oxidoreductase; RXN-9407.c.metaexp.CPD-10139_NADP_NADPH; limonene 1,2-monooxygenase
EC numbers: 1.14.13.107 (limonene 1,2-monooxygenase)
Source identifiers: ModelSEED rxn37412
MetaNetX MNXR182338
